Reaction: Prosolanapyrone II + O2 <-> H2O2 + Solanapyrone A (SABIO-RK)

Alternaria solani: enzyme (EC 1.1.3.42 5.5.1.20).
  Prosolanapyrone II + O2 => H2O2 + Solanapyrone A; rate law Michaelis-Menten; pH 7, 30 °C; Km(Prosolanapyrone II) 1.6e-05 M, concentration(Prosolanapyrone II) 2.5e-06 to 6e-05 M